Text mining of the figure suggests these Homo sapiens genes: CTNNB1, CDH1, GSK3B, APC

Caption: Summary of established β-catenin pathways. β-catenin may exist: 1) as part of the cell membrane-bound adherens complex with E-cadherin and α-catenin; 2) in the cytosol where binding with GSK-3β, APC, and AXIN promotes; 3) ubiquitination and, hence, degradation; or 4) in the nucleus where binding with a TCF leads to promotion of gene transcription. *, Recent data suggest an alternative pathway (involving Siah-1 protein) via which β-catenin may be targeted for ubiquitination without GSK-3β-mediated phosphorylation. Molecules that bind to β-catenin are shown in bold. The Wnt-Frz-Dvl regulatory pathway is shown in italics. Black broken arrows represent the potential subcellular movements of β-catenin. Dvl, disheveled protein.
Paper: β-Catenin—A Linchpin in Colorectal Carcinogenesis?. Newton Alexander Chiang Shuek Wong, et al. Am J Pathol. 2002 Feb;160(2):389-401. PMC1850660, F1
Pathway figure: Summary of established Beta-catenin pathways
